microRNA: hsa-miR-93-3p
Species: Homo sapiens
Database: DIANA-TarBase

Experimentally supported targets (181):
ABCF1, ACTA2, ADAM9, AFF1, AGBL5, ALAS1, ANKRD46, ANKS6, ARAP2, ARID1A, ASH1L, ATF1, ATP9A, ATRNL1, BAG3, BAZ2A, BCLAF1, BHLHE40, C1QBP, CABP7, CAV2, CBFA2T2, CBLL1, CCT6A, CDK12,
CDKN1A, CEBPZOS, CECR2, CHD1, CNTNAP1, CORO1C, DCTN1, DHX9, DIDO1, DMTN, DNAJC27, DTX3L, DUSP4, DYNC1H1, DYRK1A, EBF1, EEF1D, EEF2K, EIF4ENIF1, EIF4G3, ENAH, ENO2, ENTPD1, EP400, EPAS1,
ERC1, EWSR1, FAM120A, FAM168B, FAR1, FAT1, FBXW11, FKBP3, FNBP1, FNDC3B, FOXO3, FUS, GIGYF1, GIT1, GOLIM4, GRAMD1A, HIF1A, IDS, IFRD1, IQCN, ITGAL, ITSN1, JADE1, JAK1, JMJD6,
KANK1, KHSRP, KIF1B, KIF21A, KMT2D, KMT2E, KPNA1, LARP1, LARP4, LONP2, LRBA, LRP6, MAGEE1, MAP4K4, MB21D2, MBD2, MDC1, MDH2, MGAT5, MID1IP1, NACA, NALCN, NAV1, NBEAL2, NCOR1,
NDC1, NEGR1, NFAT5, NFATC3, NFKBIL1, NIPSNAP2, NKX6-1, NOLC1, ORC3, P3H4, PCM1, PHACTR2, PHC1, PIK3R4, PLEKHF2, PLIN3, PLXNB2, PQBP1, PTPN12, RAB6A, RAB9A, RABGAP1, RAD23A, RAD23B, RAPGEF6,
RBBP6, RBM15, RESF1, RIT1, RPL27A, RPS8, RPUSD4, SART3, SCARB2, SDR42E1, SLC25A23, SLC25A42, SPTBN1, SS18, STAMBPL1, STAT3, STYX, SUMO3, SVIL, SYNE1, SYNM, SYT9, TAB3, TARDBP, TDO2,
TENT5C, TESK2, TLK2, TMEM127, TMEM165, TMPO, TNRC6A, TNS1, TOMM70, TSC22D2, TTC28, TUBB3, TUBGCP6, TYW3, UBB, UBR4, USP11, USP47, WDR33, WNK3, ZC3H12C, ZC3H18, ZCCHC8, ZFR, ZHX1,
ZNF260, ZNF280B, ZNF609, ZNF703, ZNF736, ZNFX1
